Caption: The molecular mechanism of exosome biogenesis and secretion is not fully understood but is a very tightly regulated process governed by multiple signaling molecules that may be unique for each type of cells. The origin of exosomes is a result of late endosome inward budding of multivesicular bodies (MVB) that contain selective intraluminal contents. The process is mediated by three independent pathways: the ESCRT (endosomal sorting complex required for transport) dependent pathway, the tetraspanin dependent pathway, and the ceramide dependent pathway [, ]. The MVBs can either be degraded in the lysosome or be secreted in the form of exosomes into the extracellular space. The secretion of exosomes is mainly controlled by the proteins in the exosomal membrane, including RAB GTPase proteins and RAB effector molecules [, -]. Furthermore, exosomal secretion also can be affected by other factors, such as intracellular Ca2+, p53, microenvironmental pH, and expression of heparanase [-]. After secretion, the exosomes will migrate to the recipient cells, but this process has not yet been explained. In recent studies, uptake and internalization of exosomes by recipient cells have been revealed to depend on three dependent mechanisms: (1) surface receptor-ligand interaction; (2) internalization through direct fusion; and (3) internalization through endocytosis [, -]. Finally, the contents transferred by exosomes can influence the function of the recipient cell ().
Paper: The roles and implications of exosomes in sarcoma. Li Min, et al. Cancer Metastasis Rev. ;35(3):377-390. PMC5037004, F2
Pathway figure: The molecular mechanism of exosome biogenesis and secretion is not fully understood but is a very tightly regulated process governed by multiple signaling molecules that may be unique for each type of cells
